C1galt1c1 (MGI:MGI:1913493)
GO-CAM causal activity model. Organism: Mus musculus.

Annotated activities:
- C1galt1c1 acts causally upstream of or within platelet activation [PMID 22988088]
- C1galt1c1 acts causally upstream of or within platelet morphogenesis [PMID 22988088]
- C1galt1c1 acts causally upstream of or within obsolete positive regulation of transferase activity (input C1galt1) [PMID 20439703]
- C1galt1c1 acts causally upstream of or within protein O-linked glycosylation [GO_REF:0000008]
- C1galt1c1 acts causally upstream of or within protein O-linked glycosylation (occurs in platelet) [PMID 22988088]